MNXR193531: reaction in the MetaNetX namespace

Reaction: GDP + beta-D-Man-(1->3)-beta-D-Glc-(1->3)-alpha-D-GlcNAc-PP-Und + H(+) = GDP-alpha-D-mannose + beta-D-Glc-(1->3)-alpha-D-GlcNAc-di-trans,octa-cis-undecaprenyl diphosphate
Mass and charge balanced.
Compounds:
- GDP (MNXM1103285; chebi:58189), C10H12N5O11P2, charge -3, SMILES NC1=NC2=C(N=CN2[C@@H]2O[C@H](COP(=O)([O-])OP(=O)([O-])[O-])[C@@H](O)[C@H]2O)C(=O)N1
- beta-D-Man-(1->3)-beta-D-Glc-(1->3)-alpha-D-GlcNAc-PP-Und (MNXM1132591; metacycM:CPD-23857), C75H123NO22P2, charge -2, SMILES CC(=O)N[C@H]1[C@@H](OP(=O)([O-])OP(=O)([O-])OC/C=C(/C)CC/C=C(/C)CC/C=C(/C)CC/C=C(/C)CC/C=C(/C)CC/C=C(/C)CC/C=C(/C)CC/C=C(/C)CC/C=C(\C)CC/C=C(\C)CCC=C(C)C)O[C@H](CO)[C@@H](O)[C@@H]1O[C@@H]1O[C@H](CO)[C@@H](O)[C@H](O[C@@H]2O[C@H](CO)[C@@H](O)[C@H](O)[C@@H]2O)[C@H]1O
- H(+) (MNXM1; mnx:PROTON), H, charge 1, SMILES [H+]
- GDP-alpha-D-mannose (MNXM1104188; chebi:57527), C16H23N5O16P2, charge -2, SMILES NC1=NC2=C(N=CN2[C@@H]2O[C@H](COP(=O)([O-])OP(=O)([O-])O[C@H]3O[C@H](CO)[C@@H](O)[C@H](O)[C@@H]3O)[C@@H](O)[C@H]2O)C(=O)N1
- beta-D-Glc-(1->3)-alpha-D-GlcNAc-di-trans,octa-cis-undecaprenyl diphosphate (MNXM1364287; chebi:73986), C69H113NO17P2, charge -2, SMILES CC(=O)N[C@H]1[C@@H](OP(=O)([O-])OP(=O)([O-])OC/C=C(/C)CC/C=C(/C)CC/C=C(/C)CC/C=C(/C)CC/C=C(/C)CC/C=C(/C)CC/C=C(/C)CC/C=C(/C)CC/C=C(\C)CC/C=C(\C)CCC=C(C)C)O[C@H](CO)[C@@H](O)[C@@H]1O[C@@H]1O[C@H](CO)[C@@H](O)[C@H](O)[C@H]1O
EC numbers: 2.4.1

The same reaction in each source database:
- MetaCyc RXN-21922: GDP-alpha-D-mannose + beta-D-Glc-(1->3)-alpha-D-GlcNAc-PP-Und => GDP + beta-D-Man-(1->3)-beta-D-Glc-(1->3)-alpha-D-GlcNAc-PP-Und + H+
